# Myb-like DNA-binding protein BAS1
KEGG ortholog K09423
Symbol: BAS1

Functional classification
KEGG Orthology (KO) > Brite Hierarchies > Protein families: genetic information processing > Transcription factors
Transcription factors > Eukaryotic type > Helix-turn-helix > Tryptophan clusters Myb, Myb-like factors

Genes in model organisms
Saccharomyces cerevisiae (budding yeast): BAS1

References
Denis V et al. Role of the myb-like protein bas1p in Saccharomyces cerevisiae: a proteome analysis. Mol Microbiol 30:557-66 (1998) PMID:9822821
